Possible Homo sapiens genes, matched automatically to the figure's text: KEAP1, AKT1, MAPK12, PINK1, MAPK14, AKT3, HMOX1, MAPK11, MAPK13, AKT2

Caption: Under the stress of proteasome inhibition, p38 and Akt are phosphorylated and they activate Nrf2, which then dissociates from Keap1. Activated Nrf2 subsequently translocates into the nucleus and induces the expression of HO-1, which provides a `neuroprotective effect. However, this pathway is abrogated by the PINK1 G309D mutation.
Paper: Antagonism of proteasome inhibitor-induced heme oxygenase-1 expression by PINK1 mutation. Xiang-Jun Sheng, et al. PLoS One. 2017;12(8):e0183076. PMC5555616, F7
Pathway figure: Antagonism of proteasome inhibitor-induced heme oxygenase-1 expression by PINK1 mutation
